MNXR193146: reaction in the MetaNetX namespace

Reaction: (25R)-3-oxocholest-4-en-26-al (MNXM145953) + a reduced two electron carrier (MNXM36) = (25R)-3-oxocholest-4-en-26-ol (MNXM145954) + Acceptor (MNXM8975)
Not balanced or not checked.
Compounds:
- (25R)-3-oxocholest-4-en-26-al (MNXM145953; chebi:83862), C27H42O2, charge 0, SMILES C[C@H](CCC[C@@H](C)C=O)[C@H]1CC[C@H]2[C@@H]3CCC4=CC(=O)CC[C@]4(C)[C@H]3CC[C@]12C
- a reduced two electron carrier (MNXM36; metacycM:Donor-H2), H4*, charge 0, SMILES [H][*]([H])([H])[H]
- (25R)-3-oxocholest-4-en-26-ol (MNXM145954; chebi:83861), C27H44O2, charge 0, SMILES C[C@@H](CO)CCC[C@@H](C)[C@H]1CC[C@H]2[C@@H]3CCC4=CC(=O)CC[C@]4(C)[C@H]3CC[C@]12C
- Acceptor (MNXM8975; keggC:C00028)

The same reaction in each source database:
- MetaCyc RXN-21458: (25R)-26-hydroxycholest-4-en-3-one + an oxidized electron carrier => (25R)-26-oxocholest-4-en-3-one + a reduced two electron carrier
